Nisch (MGI:MGI:1928323)
Organism: Mus musculus
Type: Gene Ontology causal activity model

Annotated activities:
- Nisch has integrin binding [PMID 11121431]
- Nisch acts causally upstream of or within actin cytoskeleton organization [PMID 11121431]
- Nisch acts causally upstream of or within Rac protein signal transduction [PMID 11121431]
- Nisch acts causally upstream of or within negative regulation of cell migration [PMID 11121431]
Other statements:
- Nisch (located in cytosol) [PMID 11121431]